Cone photoresponse recovery enabled by grk7a Drer
Organism: Danio rerio
Type: Gene Ontology causal activity model
Gene products: grk7a

Activities:
1. activity of grk7a [mutant phenotype: PMID 36273582]
   is causally upstream of or within photoresponse recovery [mutant phenotype: PMID 36273582]